Causal activity model. Organism: Danio rerio.

1. activity of dync1h1 [mutant phenotype: PMID 30779743]
   is causally upstream of or within, positive effect (+) step 2 (regulation of microtubule cytoskeleton organization) [mutant phenotype: PMID 30779743]
2. regulation of microtubule cytoskeleton organization
   occurs in: axonal growth cone [PMID 30779743]
   part of: axon extension involved in regeneration [PMID 30779743]
3. activity of dync1h1 [mutant phenotype: PMID 30779743]
   is causally upstream of or within, positive effect (+) step 4 (regulation of cell activation) [mutant phenotype: PMID 30779743]
4. regulation of cell activation
   occurs in: myelinating Schwann cell [PMID 30779743]
   part of: response to axon injury [PMID 30779743]

Gene products: dync1h1

Model: ZDB-PUB-190330-6 enabled by dync1h1 Drer